AGN 194204
Xenopus tropicalis, Comparative Toxicogenomics Database, MeSH C430898

AGN 194204 results in increased activity of protein:
- RXRA (PMID 27894914)
